LPAR2-S1PR2 complex
Homo sapiens, CORUM

G protein coupled receptors (GPCRs) form homo- and hetero-dimers or -oligomers, which are functionally important. Lysophosphatidic acid (LPA) and sphingosine-1-phosphate (S1P) are bioactive lysophopholipids involved in diverse biological processes. The study examined homo- and hetero-dimerization among three major LPA receptors (LPA(1-3)), three major S1P receptors (S1P(1-3)), as well as OGR1 and GPR4. LPA receptors form homo- and hetero-dimers within the LPA receptor subgroup and hetero-dimers with other receptors (S1P(1-3) and GPR4) (PMID: 17023202).

Functions: sphingosine-1-phosphate receptor signaling pathway; G protein-coupled receptor signaling pathway; lysophosphatidic acid receptor activity
Cell line: HEK293 cells
Purification: beta galactosidase complementation
Reference: PMID 17023202

Subunits (2):
- S1PR2 (sphingosine-1-phosphate receptor 2): Sphingosine 1-phosphate receptor 2
- LPAR2 (lysophosphatidic acid receptor 2): Lysophosphatidic acid receptor 2
